MNXR167599: reaction in the MetaNetX namespace

Reaction: a long-chain fatty acid (MNXM726856) [side 1] = a long-chain fatty acid (MNXM726856) [side 2]
Mass and charge balanced. Transport between compartments.
Compounds:
- a long-chain fatty acid (MNXM726856; chebi:57560), CO2*, charge -1, SMILES [*]C(=O)[O-]

The same reaction in each source database:
- Rhea 39283: a long-chain fatty acid(out) = a long-chain fatty acid(in)
